Organism: Escherichia coli K-12 MG1655
General function: oxidation-reduction process
Specific function: Required for anaerobic carnitine reduction. May bring reductant to CaiA.

Gene Ontology:
Function: carnitine metabolic process; electron carrier activity; oxidation-reduction process

Protein: Protein FixA (fixA, b0041, UniProt P60566)